YdfI regulon
Bacillus licheniformis DSM 13, RegPrecise 3

Biological process: Metabolite transport
Regulator family: LuxR
Regulator locus tag: BLi04066
Regulog: YdfI - Bacillales
Regulator type: Transcription factor
Regulation mode: activator
Size: 1 genes in 1 operons
Method: comparative genomics reconstruction; positions are relative to the first gene's start codon

Regulated operons:
Operon ydfJ
  Site: GCCCAAACGTAC-(2)-GCCCGAATGTAC at -97 (score 11.1)
  ydfJ (BLi04067): RND superfamily transporter
